A drug

## Properties
* Formula: C15H17Cl2NO2
* Exact mass: 313.0636
* Mol weight: 314.20

## Efficacy
* Anti-emetic, Serotonin 5-HT3 receptor antagonist

## Pathways of the targets
* Serotonergic synapse (hsa04726)

## Interactions
* DDI search

## Class
* Gastrointestinal agent
* DG01762  Antiemetic

The drug described above: Bemesetron (USAN/INN)
KEGG drug D03073

## Classification
* Drug groups > Gastrointestinal agent > DG01762  Antiemetic
* Target-based classification of drugs > Ion channels > Ligand-gated ion channels > Serotonin > HTR3

## Cross-references
* CAS: 40796-97-2
* PubChem: 17397228
* LigandBox: D03073
* J-GLOBAL: J22.994F
